Class: enzyme

Ligands:
1. LDN-91946 (inhibitor, inhibition, selective; pKi 5.6; human; PMID 17449248)

Target: ubiquitin C-terminal hydrolase L1
Family: C12: Ubiquitin C-terminal hydrolase
Genes: human UCHL1; mouse Uchl1; rat Uchl1